mir187 (ZFIN:ZDB-MIRNAG-041228-6)
Organism: Danio rerio
Type: Gene Ontology causal activity model

Annotated activities:
- mir187 has no recorded molecular function [GO_REF:0000015]
- mir187 acts causally upstream of or within miRNA-mediated post-transcriptional gene silencing [PMID 12624257]
Other statements:
- mir187 has no recorded location [GO_REF:0000015]